Potassium voltage-gated channel subfamily A member 4 (gene KCNA4, UniProt Q05037, BMDBP02624)

Organism: Bos taurus
Type: enzyme
General function: Inorganic ion transport and metabolism
Specific function: Voltage-gated potassium channel that mediates transmembrane potassium transport in excitable membranes. Forms tetrameric potassium-selective channels through which potassium ions pass in accordance with their electrochemical gradient. The channel alternates between opened and closed conformations in response to the voltage difference across the membrane (PubMed:1505668). Can form functional homotetrameric channels and heterotetrameric channels that contain variable proportions of KCNA1, KCNA2, KCNA4, KCNA5, and possibly other family members as well; channel properties depend on the type of alpha subunits that are part of the channel (By similarity). Channel properties are modulated by cytoplasmic beta subunits that regulate the subcellular location of the alpha subunits and promote rapid inactivation. In vivo, membranes probably contain a mixture of heteromeric potassium channel complexes, making it difficult to assign currents observed in intact tissues to any particular potassium channel family member. Homotetrameric KCNA4 forms a potassium channel that opens in response to membrane depolarization, followed by rapid spontaneous channel closure (PubMed:1505668). Likewise, a heterotetrameric channel formed by KCNA1 and KCNA4 shows rapid inactivation (By similarity).

Associated metabolites:
Potassium

Pathways:
Muscle/Heart Contraction (SMP0119378)